spermidine biosynthesis I

Organism: Arabidopsis thaliana
Source: AraCyc PMN 17

Identifier: BSUBPOLYAMSYN-PWY
Pathway class: Spermidine Biosynthesis
Part of: superpathway of polyamine biosynthesis; superpathway of polyamine biosynthesis II; L-methionine salvage cycle I (bacteria and plants)
Linked pathways: putrescine -> putrescine biosynthesis II; spermidine -> spermine biosynthesis
References: PMID 17097300, 12782327, 0012435743, 0012220656, 3157043, 11537482, 20675472, 9073064, 11526206

Summary:
Supporting evidence for this pathway in Arabidopsis thaliana col: This pathway is on the list of Common Viridiplantae Pathways (CVP) generated for the COMET project, which includes pathways that are thought to be present in all or most Viridiplantae species including algae. All UPP pathways are automatically imported into databases regardless of Pathologic predictions. Summary from MetaCyc: The polyamines (the most common of which are putrescine, spermidine, and spermine) are a group of positively charged organic polycations that are involved in any biological processes, including binding to nucleic acids, stabilizing membranes, and stimulating several enzymes [PMID 3157043, 4873311, 1409623, 2185470]. While it is clear that polyamines are essential for normal cell growth, we still do not fully understand their specific molecular functions in vivo [PMID 3157043]. putrescine and spermidine are found in all life forms, and spermine is found mostly in eukaryotes. Putrescine can be formed either directly from L-ornithine by ornithine decarboxylase (ODC) (see putrescine biosynthesis III) or indirectly from L-arginine by arginine decarboxylase (ADC) (see putrescine biosynthesis I and putrescine biosynthesis II). While the ODC pathway was considered the only mammalian pathway for polyamine biosynthesis, recently the presence of the ADC pathway in mammals has been demonstrated [PMID 11804860, 14738999]. In higher plants the presence of both pathways has been known for some time [PMID 11537482]. In bacteria, both pathways are common, and are often found side by side in the same organism [PMID 3157043]. In the hyperthermophilic archaeon Thermococcus kodakarensis both this pathway and pathway spermidine biosynthesis III may lead to the synthesis of longer chain polyamines, with the latter pathway being the main route [PMID 20675472]. In Saccharomyces cerevisiae the pathway is realized via the ODC pathway. Spermidine is formed by spermidine synthase which has been characterized through the complementation of a mutant strain (Δspe3). It has been demonstrated that spermidine was absolutely necessary for such mutants to restore wild-type growth and sporulation [PMID 9073064]. The null mutant Δspe3 accumulates putrescine which is an activator of S-adenosylmethionine decarboxylase providing the propylamine moiety necessary to form spermidine [PMID 11526206]. The formed other product of the reaction S-adenosyl 3-(methylsulfanyl)propylamine is not only a strong competitive inhibitor for the S-adenosylmethionine decarboxylase but is poisonous for yeast when accumulating in Δspe3 mutants [PMID 9073064]. Spermidine is formed by the addition of a propylamine moiety to putrescine, catalyzed by an aminopropyltransferase termed spermidine synthase. The source of the propylamine group is decarboxylated S-adenosyl-L-methionine (S-adenosyl 3-(methylsulfanyl)propylamine) which is produced by the action of the pyruvoyl-containing enzyme S-adenosylmethionine decarboxylase. The other product of the aminopropyltransferase reaction is S-methyl-5'-thioadenosine (MTA), which is recycled back to L-methionine.

Reaction steps:
1. S-adenosyl-L-methionine + H+ => S-adenosyl 3-(methylsulfanyl)propylamine + CO2 (EC 4.1.1.50; SAMDECARB-RXN)
   enzyme: adenosylmethionine decarboxylase, encoded by AT5G15950, AT3G17717, AT5G18930, AT3G25570
   enzyme: adenosylmethionine decarboxylase, encoded by SAMDC (AT3G02470.1). Note: Both α and β subunits of the complex are encoded by the same gene. The SAMDC gene encodes a precursor protein that is cleaved to form both subunits [PMID 10578049].
2. putrescine + S-adenosyl 3-(methylsulfanyl)propylamine <=> H+ + spermidine + S-methyl-5'-thioadenosine (EC 2.5.1.16; SPERMIDINESYN-RXN)
   enzyme: spermidine synthase, encoded by AT5G04610
   enzyme: spermidine synthase, encoded by SPDS2 (AT1G70310); evidence: PMID 0012220656. Note: The Arabidopsis SPDS2 gene was expressed in two heterologous expression systems: yeast and E. coli [PMID 12220656]. The enzyme was shown to be able to catalyze the formation of spermidine but not spermine.
   enzyme: spermidine synthase, encoded by SPDS3 (AT5G53120); evidence: PMID 0012220656, 11731804. Note: The Arabidopsis SPDS3 gene was expressed in two heterologous expression systems: yeast and E. coli [PMID 12220656]. The enzyme was shown to have potentially both spermidine and spermine synthase activities, however, the authors have not discarded the possibility that the enzyme might have an altogether different activity in vivo as a Phe residue that is invariant in all known spermidine synthases and likely contributes to the formation of a putrescine-binding cavity [PMID 11731804] is substituted by Val236 in SPDS3 [PMID 12220656].
   enzyme: spermidine synthase, encoded by SPDS1 (AT1G23820); evidence: PMID 0012220656. Note: The Arabidopsis SPDS1 gene was expressed in two heterologous expression systems: yeast and E. coli [PMID 12220656]. The enzyme was shown to be able to catalyze the formation of spermidine but not spermine.

Genes (9): AT5G15950, SAMDC, AT3G17717, BUD2, AT3G25570, AT5G04610, SPDS2, SPDS3, SPDS1
